Organism: Homo sapiens

Receptors in cell-cell communication lists:
1. CCR1 (C-C chemokine receptor type 1): listed by Baccin 2019 (via LIANA), CellCall (via LIANA), CellChatDB (via LIANA), CellChatDB v2, CellPhoneDB (via LIANA), CellPhoneDB v5, Cellinker (via LIANA), ConnectomeDB2025, ICELLNET (via LIANA), ICELLNET v2, LIANA consensus, LRdb, NicheNet v2, Qiao 2014, Ramilowski 2015, connectomeDB2020, iTALK; CCL signalling; secreted signaling; KEGG: hsa04060; Signaling by Chemokines; ligand-receptor; Chemokine: CC; secreted ligand; literature supported; cytokine; PMID 24218476, 22633458, 11449371
2. CCR3 (C-C chemokine receptor type 3): listed by Baccin 2019 (via LIANA), CellCall (via LIANA), CellPhoneDB (via LIANA), CellPhoneDB v5, Cellinker (via LIANA), ConnectomeDB2025, ICELLNET (via LIANA), ICELLNET v2, LIANA consensus, LRdb, Qiao 2014, Ramilowski 2015, connectomeDB2020, iTALK; Signaling by Chemokines; ligand-receptor; Chemokine: CC; secreted ligand; literature supported; cytokine; PMID 24218476, 22633458, 11449371
3. CCR5 (C-C chemokine receptor type 5): listed by Baccin 2019 (via LIANA), CellCall (via LIANA), Cellinker (via LIANA), ConnectomeDB2025, ICELLNET (via LIANA), ICELLNET v2, LIANA consensus, LRdb, NicheNet v2, Qiao 2014, Ramilowski 2015, connectomeDB2020, iTALK; Chemokine: CC; secreted ligand; literature supported; cytokine; PMID 22633458, 11734558, 11449371
4. ACKR2 (Atypical chemokine receptor 2): listed by CellChatDB (via LIANA), CellChatDB v2, CellPhoneDB (via LIANA), Cellinker (via LIANA), ConnectomeDB2025, ICELLNET (via LIANA), ICELLNET v2, LIANA consensus, LRdb, connectomeDB2020; CCL signalling; secreted signaling; Chemokine: CC; secreted ligand; PMID 26740381, 22633458, 25297873, 10699158
5. CCBP2: listed by Qiao 2014
6. CCR4 (C-C chemokine receptor type 4): listed by Baccin 2019 (via LIANA)

Ligand: CCL3L1
Protein name: C-C motif chemokine 3-like 1